Type: protein
Organism: Homo sapiens

Targets:
[this protein] destabilizes AURKA by polyubiquitination. PMID 17442268
[this protein] destabilizes HDAC1 by polyubiquitination. PMID 19182791
[this protein] destabilizes HLTF by polyubiquitination. PMID 20388495
[this protein] destabilizes PARP1 by polyubiquitination. PMID 23268447
[this protein] destabilizes PBK by polyubiquitination. PMID 24012691
[this protein] destabilizes PLK1 by polyubiquitination. PMID 17442268
[this protein] destabilizes SMARCA4 by polyubiquitination. PMID 22285184
[this protein] destabilizes SMARCB1 by polyubiquitination. PMID 22285184
[this protein] destabilizes SMARCD1 by polyubiquitination. PMID 22285184
[this protein] destabilizes [this protein] by ubiquitination. PMID 17442268
[this protein] destabilizes KIF22 by ubiquitination. PMID 19321445
[this protein] down-regulates the quantity of SIRT1 by ubiquitination. PMID 27883020

Regulator: CHFR
Identifier: Q96EP1
Protein name: E3 ubiquitin-protein ligase CHFR